Organism: Drosophila melanogaster
Source: UbiBrowser, known E3 ligase substrates

Substrates (1):
- puc (puckered): PMID 19164706

E3 family: Other
E3 ubiquitin ligase: SPOP (roadkill)
